# Nogalamycin (USAN/INN)
KEGG drug D05198

[Properties]
  Formula: C39H49NO16
  Exact mass: 787.3051
  Mol weight: 787.80

[Efficacy]
  Antineoplastic
  Biosynthesis
  map01057  Biosynthesis of type II polyketide products

[Comment]
  Same as: C18633

[Cross-references]
  CAS: 1404-15-5
  PubChem: 47206917
  ChEBI: 44504
  PDB-CCD: NGM[PDBj]
  LigandBox: D05198
  J-GLOBAL: J34.122C
